Glutathione metabolism in Nitrosomonas europaea
Subsystem of Canto-Encalada2022-FBA of simultaneous degradation of ammonia and pollutants (BioModels BIOMD0000001061), a genome-scale metabolic model of Nitrosomonas europaea. It holds 6 reactions and 7 genes.
The model assigns no subsystems; reactions are grouped by the KEGG pathway of their KEGG reaction, so a group may be only a fragment of its pathway.

reaction | equation | compartment | EC | gene rule | PMID
GND: Phosphogluconate dehydrogenase | 6-Phospho-D-gluconate + Nicotinamide adenine dinucleotide phosphate -> CO2 + Nicotinamide adenine dinucleotide phosphate - reduced + D-Ribulose 5-phosphate | cytosol | 1.1.1.351, 1.1.1.44 | ALW85_RS02100 | -
SPMS: Spermidine synthase | S-Adenosylmethioninamine + Putrescine -> 5-Methylthioadenosine + H+ + Spermidine | cytosol | 2.5.1.16 | ALW85_RS01830 | -
AMPTASECG: Alanyl aminopeptidase (cys-gly) | H2O + Cys Gly -> L-Cysteine + Glycine | cytosol | 3.4.11.1, 3.4.11.2, 3.4.11.23, 3.4.13.-, 3.4.13.18 | ALW85_RS03285 or ALW85_RS02330 | -
GTHS: Glutathione synthetase | ATP + Glycine + Gamma-L-Glutamyl-L-cysteine -> ADP + H+ + Phosphate + Reduced glutathione | cytosol | 6.3.2.3 | ALW85_RS06740 | -
GTHPi: Glutathione peridoxase | Hydrogen peroxide + 2 Reduced glutathione -> 2 H2O + Oxidized glutathione | cytosol | 1.11.1.9 | ALW85_RS06260 | -
ICDHyr: Isocitrate dehydrogenase (NADP) | Isocitrate + Nicotinamide adenine dinucleotide phosphate <-> 2-Oxoglutarate + CO2 + Nicotinamide adenine dinucleotide phosphate - reduced | cytosol | 1.1.1.42 | ALW85_RS09005 | -